Relations of Homo sapiens CAPN11 in Comparative Toxicogenomics Database, through Pathway Commons

CAPN11 is affected by 4,4'-sulfonyldiphenol [PMID 31601247]; 5-aza-2'-deoxycytidine [PMID 23300844]; Arsenic [PMID 25304211, 36861143]; Zinc deficiency [PMID 16979875, 22171008]; amiodarone [PMID 19774075]; benzo[a]pyrene [PMID 27901495]; cisplatin [PMID 23300844]; fulvestrant [PMID 31601247]; phorbol 13-acetate 12-myristate [PMID 16979875]; trichostatin A [PMID 28542535].